MNXR135464: lactase

Reaction: D-galactose + D-glucose = H2O
Not balanced or not checked.
Compounds:
- D-galactose (MNXM1108176; chebi:4139), C6H12O6, charge 0, SMILES OC[C@H]1OC(O)[C@H](O)[C@@H](O)[C@H]1O
- D-glucose (MNXM1364061; chebi:4167), C6H12O6, charge 0, SMILES OC[C@H]1OC(O)[C@H](O)[C@@H](O)[C@@H]1O
- H2O (WATER; mnx:WATER), H2O, charge 0, SMILES [H]O[H]
EC numbers: 3.2.1.108 (lactase); 3.2.1.20 (alpha-glucosidase); 3.2.1.23 (beta-galactosidase)

The same reaction in each source database:
- ModelSEED rxn07039: H2O = D-Glucose + Galactose
